# Polycystin Cation Channel (PCC)
Organism: Homo sapiens
Source: TCDB, family

Members (10):
MCOLN1, MCOLN2, MCOLN3, PACS2, PKD1, PKD1L1, PKD1L2, PKD1L3, PKD2, PKD2L1